Organism: Synechococcus sp. (strain WH7803)

Sub-pathway: L-isoleucine from 2-oxobutanoate
Step 2 of 4: Ketol-acid reductoisomerase (NADP(+)), gene ilvC (SynWH7803_1765), UniProt A5GMM6, EC 1.1.1.86
  (2R)-2,3-dihydroxy-3-methylbutanoate + NADP(+) = (2S)-2-acetolactate + NADPH + H(+) [RHEA:22068]
  (2R,3R)-2,3-dihydroxy-3-methylpentanoate + NADP(+) = (S)-2-ethyl-2-hydroxy-3-oxobutanoate + NADPH + H(+) [RHEA:13493]
  Cofactors: Mg(2+)
  Function: Involved in the biosynthesis of branched-chain amino acids (BCAA). Catalyzes an alkyl-migration followed by a ketol-acid reduction of (S)-2-acetolactate (S2AL) to yield (R)-2,3-dihydroxy-isovalerate. In the isomerase reaction, S2AL is rearranged via a Mg-dependent methyl migration to produce 3-hydroxy-3-methyl-2-ketobutyrate (HMKB). In the reductase reaction, this 2-ketoacid undergoes a metal-dependent reduction by NADPH to yield (R)-2,3-dihydroxy-isovalerate.
  Evidence for the pathway: by sequence model

Pathway: L-isoleucine biosynthesis (amino-acid biosynthesis) in Synechococcus sp. (strain WH7803).
